Unc-51-like kinase (ULK) family
Class: enzyme

Members:
- serine/threonine kinase 36: STK36 (serine/threonine kinase 36)
- unc-51 like autophagy activating kinase 1: ULK1 (unc-51 like autophagy activating kinase 1)
- unc-51 like autophagy activating kinase 2: ULK2 (unc-51 like autophagy activating kinase 2)
- unc-51 like kinase 3: ULK3 (unc-51 like kinase 3)
- unc-51 like kinase 4: ULK4 (unc-51 like kinase 4)